Reaction: L-Serine + Palmitoyl-CoA <-> Coenzyme A + CO2 + 3-Dehydro-D-sphinganine (SABIO-RK)

Homo sapiens: serine C-palmitoyltransferase (EC 2.3.1.50), SPTLC1 (O15269), SPTLC2 (O15270), SPTSSA (Q969W0). Source: A disease-causing mutation in the active site of serine palmitoyltransferase causes catalytic promiscuity (PMID 20504773).
  - Palmitoyl-CoA + L-Serine => Coenzyme A + 3-Dehydro-D-sphinganine + CO2; recombinant; pH 8.1, 37 °C; Vmax 2.25e-08 mol s^-1 g^-1, Km(L-Serine) 0.00075 M
  - L-Serine + Palmitoyl-CoA => Coenzyme A + 3-Dehydro-D-sphinganine + CO2
  - Palmitoyl-CoA + L-Serine => 3-Dehydro-D-sphinganine + Coenzyme A + CO2; inhibited by L-Alanine; rate law Inhibition; recombinant; pH 8.1, 37 °C; concentration(L-Serine) 0.0001 M, Ki(L-Alanine) 0.002 M